MNXR99616: Formyl-CoA Transferase

Reaction: oxalate (MNXM291) + formyl-CoA (MNXM738242) = formate (MNXM39) + oxalyl-CoA (MNXM618)
Mass and charge balanced.
Compounds:
- oxalate (MNXM291; chebi:30623), C2O4, charge -2, SMILES O=C([O-])C(=O)[O-]
- formyl-CoA (MNXM738242; chebi:57376), C22H32N7O17P3S, charge -4, SMILES CC(C)(COP(=O)([O-])OP(=O)([O-])OC[C@H]1O[C@@H](N2C=NC3=C2N=CN=C3N)[C@H](O)[C@@H]1OP(=O)([O-])[O-])[C@@H](O)C(=O)NCCC(=O)NCCSC=O
- formate (MNXM39; chebi:15740), CHO2, charge -1, SMILES [H]C(=O)[O-]
- oxalyl-CoA (MNXM618; chebi:57388), C23H31N7O19P3S, charge -5, SMILES CC(C)(COP(=O)([O-])OP(=O)([O-])OC[C@H]1O[C@@H](N2C=NC3=C2N=CN=C3N)[C@H](O)[C@@H]1OP(=O)([O-])[O-])[C@@H](O)C(=O)NCCC(=O)NCCSC(=O)C(=O)[O-]
EC numbers: 2.8.3.16 (formyl-CoA transferase)

The same reaction in each source database:
- BiGG FORCT (Formyl-CoA Transferase): Formate + Oxalyl-CoA = Formyl-CoA(4-) + Oxalate
- KEGG R07290 (formyl-CoA:oxalate CoA-transferase): Formyl-CoA + Oxalate <=> Formate + Oxalyl-CoA
- MetaCyc RXN0-1382: formyl-CoA + oxalate <=> formate + oxalyl-CoA
- Rhea 16545: formyl-CoA + oxalate = oxalyl-CoA + formate
- ModelSEED rxn05044 (formyl-CoA:oxalate CoA-transferase; R07290; formyl-CoA oxalate CoA-transferase; formyl-CoA transferase; formyl-coenzyme A transferase): Oxalate + Formyl-CoA = Formate + Oxalyl-CoA
